Prednisolone pivalate
KEGG drug D08412
Also called: Prednisolone 21-pivalate; Ultracortenol (TN)

Properties
  Formula: C26H36O6
  Exact mass: 444.2512
  Mol weight: 444.56

Efficacy
  Anti-inflammatory, Glucocorticoid receptor agonist

Targets
  NR3C1 (GR)

Pathways of the targets
  Neuroactive ligand-receptor interaction (hsa04080)

Class
  Anti-inflammatory
  DG01955  Corticosteroid
  DG02068  Glucocorticoid

Classification
  Anatomical Therapeutic Chemical (ATC) classification > A ALIMENTARY TRACT AND METABOLISM > A01 STOMATOLOGICAL PREPARATIONS > A01A STOMATOLOGICAL PREPARATIONS > A01AC Corticosteroids for local oral treatment > A01AC04 Prednisolone
  Anatomical Therapeutic Chemical (ATC) classification > A ALIMENTARY TRACT AND METABOLISM > A07 ANTIDIARRHEALS, INTESTINAL ANTIINFLAMMATORY/ANTIINFECTIVE AGENTS > A07E INTESTINAL ANTIINFLAMMATORY AGENTS > A07EA Corticosteroids acting locally > A07EA01 Prednisolone
  Anatomical Therapeutic Chemical (ATC) classification > C CARDIOVASCULAR SYSTEM > C05 VASOPROTECTIVES > C05A AGENTS FOR TREATMENT OF HEMORRHOIDS AND ANAL FISSURES FOR TOPICAL USE > C05AA Corticosteroids > C05AA04 Prednisolone
  Anatomical Therapeutic Chemical (ATC) classification > D DERMATOLOGICALS > D07 CORTICOSTEROIDS, DERMATOLOGICAL PREPARATIONS > D07A CORTICOSTEROIDS, PLAIN > D07AA Corticosteroids, weak (group I) > D07AA03 Prednisolone
  Anatomical Therapeutic Chemical (ATC) classification > D DERMATOLOGICALS > D07 CORTICOSTEROIDS, DERMATOLOGICAL PREPARATIONS > D07X CORTICOSTEROIDS, OTHER COMBINATIONS > D07XA Corticosteroids, weak, other combinations > D07XA02 Prednisolone
  Anatomical Therapeutic Chemical (ATC) classification > H SYSTEMIC HORMONAL PREPARATIONS, EXCL. SEX HORMONES AND INSULINS > H02 CORTICOSTEROIDS FOR SYSTEMIC USE > H02A CORTICOSTEROIDS FOR SYSTEMIC USE, PLAIN > H02AB Glucocorticoids > H02AB06 Prednisolone
  Anatomical Therapeutic Chemical (ATC) classification > R RESPIRATORY SYSTEM > R01 NASAL PREPARATIONS > R01A DECONGESTANTS AND OTHER NASAL PREPARATIONS FOR TOPICAL USE > R01AD Corticosteroids > R01AD02 Prednisolone
  Anatomical Therapeutic Chemical (ATC) classification > S SENSORY ORGANS > S01 OPHTHALMOLOGICALS > S01B ANTIINFLAMMATORY AGENTS > S01BA Corticosteroids, plain > S01BA04 Prednisolone
  Anatomical Therapeutic Chemical (ATC) classification > S SENSORY ORGANS > S01 OPHTHALMOLOGICALS > S01C ANTIINFLAMMATORY AGENTS AND ANTIINFECTIVES IN COMBINATION > S01CB Corticosteroids/antiinfectives/mydriatics in combination > S01CB02 Prednisolone
  Anatomical Therapeutic Chemical (ATC) classification > S SENSORY ORGANS > S02 OTOLOGICALS > S02B CORTICOSTEROIDS > S02BA Corticosteroids > S02BA03 Prednisolone
  Anatomical Therapeutic Chemical (ATC) classification > S SENSORY ORGANS > S03 OPHTHALMOLOGICAL AND OTOLOGICAL PREPARATIONS > S03B CORTICOSTEROIDS > S03BA Corticosteroids > S03BA02 Prednisolone
  Drug groups > Anti-inflammatory > DG01955  Corticosteroid > DG02068  Glucocorticoid > DG00093  Prednisolone
  Target-based classification of drugs > Nuclear receptors > Estrogen like receptors > 3-Ketosteroid receptor > NR3C1 (GR)

Comment
  ATC code: A01AC04 A07EA01 C05AA04 D07AA03 D07XA02 H02AB06 R01AD02 S01BA04 S01CB02 S02BA03 S03BA02
  Chemical structure group: DG00093
  Product (DG00093): D00472<JP/US> D00980<JP/US> D00981<JP/US> D01239<JP> D03301<JP>

Cross-references
  CAS: 1107-99-9
  PubChem: 96025098
  LigandBox: D08412
  NIKKAJI: J127.983A
